Caption: In vivo 2H/13C MFA has been used to address many important questions about metabolic pathway dynamics and regulation.(1) Assessment of genetic factors, dietary regimens, and treatment interventions in the control of in vivo metabolism. (2) Quantification of tissue-specific nutrient utilization and intermediary fluxes under normal versus disease conditions. (3) Tracing multi-tissue metabolic networks to elucidate inter-organ exchange fluxes and in vivo interactions. Created with BioRender.com.
Paper: In vivo 2H/13C flux analysis in metabolism research. Tomasz K Bednarski, et al. Curr Opin Biotechnol. ;71:1-8. PMC8530839, F2
Pathway figure: In vivo 2H/13C flux analysis in metabolism research
